MNXR206768: reaction in the MetaNetX namespace

Reaction: D-glucuronate (MNXM1105765) + Repaglinide (MNXM80676) = Repaglinide Acyl-Beta-D-Glucuronide (MNXM1560738) + H2O (WATER)
Mass and charge balanced.
Compounds:
- D-glucuronate (MNXM1105765; chebi:58720), C6H9O7, charge -1, SMILES O=C([O-])[C@H]1OC(O)[C@H](O)[C@@H](O)[C@@H]1O
- Repaglinide (MNXM80676; chebi:8805), C27H36N2O4, charge 0, SMILES CCOC1=C(C(=O)O)C=CC(CC(=O)N[C@@H](CC(C)C)C2=CC=CC=C2N2CCCCC2)=C1
- Repaglinide Acyl-Beta-D-Glucuronide (MNXM1560738; vmhM:rep_glc), C33H43N2O10, charge -1, SMILES CCOC1=C(C(=O)O[C@@H]2OC(C(=O)O)[C@@H](O)C(O)C2O)C=CC(CC([O-])=N[C@@H](CC(C)C)C2=CC=CC=C2N2CCCCC2)=C1
- H2O (WATER; mnx:WATER), H2O, charge 0, SMILES [H]O[H]

The same reaction in each source database:
- VMH REP_GLC_GLCAASE: Water + Repaglinide Acyl-Beta-D-Glucuronide => h + D-glucuronate + Repaglinide
- VMH REP_GLC_GLCAASEe: Water + Repaglinide Acyl-Beta-D-Glucuronide => D-glucuronate + h + Repaglinide
- VMH REP_GLC_GLCAASEepp: Water + Repaglinide Acyl-Beta-D-Glucuronide => D-glucuronate + h + Repaglinide
